MNXR95237: Blood group intracellular transport

Reaction: Type IIIA glycolipid (MNXM1104475) [side 1] = Type IIIA glycolipid (MNXM1104475) [side 2]
Mass and charge balanced. Transport between compartments.
Compounds:
- Type IIIA glycolipid (MNXM1104475; biggM:acgalfucgalacgalfuc12gal14acglcgalgluside_hs), C79H135N4O46*, charge 0, SMILES [*]C(=O)N[C@@H](CO[C@@H]1O[C@H](CO)[C@@H](O[C@@H]2O[C@H](CO)[C@H](O)[C@H](O[C@@H]3O[C@H](CO)[C@@H](O[C@@H]4O[C@H](CO)[C@H](O)[C@H](O[C@H]5O[C@H](CO)[C@H](O)[C@H](O[C@@H]6O[C@H](CO)[C@H](O)[C@H](O[C@H]7O[C@H](CO)[C@H](O)[C@H](O)[C@H]7NC(C)=O)[C@H]6O[C@@H]6O[C@@H](C)[C@@H](O)[C@@H](O)[C@@H]6O)[C@H]5NC(C)=O)[C@H]4O[C@@H]4O[C@@H](C)[C@@H](O)[C@@H](O)[C@@H]4O)[C@H](O)[C@H]3NC(C)=O)[C@H]2O)[C@H](O)[C@H]1O)[C@H](O)/C=C/CCCCCCCCCCCCC

The same reaction in each source database:
- BiGG ACGALFUCGALACGALFUC12GAL14ACGLCGALGLUSIDEte (Blood group intracellular transport): Type IIIA glycolipid [cytosol] = Type IIIA glycolipid [extracellular]
- BiGG ACGALFUCGALACGALFUC12GAL14ACGLCGALGLUSIDEtg (Blood group intracellular transport): Type IIIA glycolipid [cytosol] = Type IIIA glycolipid [Golgi]
- BiGG EX_acgalfucgalacgalfuc12gal14acglcgalgluside_hs_e (Type IIIA glycolipid exchange): Type IIIA glycolipid [model boundary] = Type IIIA glycolipid [extracellular]
